tnfsf11 (ZFIN:ZDB-GENE-090805-2)
GO-CAM causal activity model. Organism: Danio rerio.

Annotated activities:
- tnfsf11 acts causally upstream of or within response to mechanical stimulus [direct assay: PMID 23632157]